Left side:
- an (E)-{[(2R,3S,4R,5R)-2,3,4,5-tetrahydroxyoxan-2-yl]methylidene}amine [(E)-{[(2R,3S,4R,5R)-2,3,4,5-tetrahydroxyoxan-2-yl]methylidene}amine]: CHEBI:228144; formula C7H12NO5R, charge 0; SMILES *C/N=C/[C@@]1(O)OC[C@@H](O)[C@@H](O)[C@@H]1O
- H2O [water]: CHEBI:15377; formula H2O, charge 0; SMILES O
- H(+) [hydron]: CHEBI:15378; formula H, charge 1; SMILES [H+]
Right side:
- an aliphatic amine [primary aliphatic ammonium ion]: CHEBI:58001; formula CH5NR, charge 1; SMILES [1*]C[NH3+]
- 2-dehydro-D-glucose [2-dehydro-D-glucopyranose]: CHEBI:16609; formula C6H10O6, charge 0; SMILES O=C1C(O)O[C@H](CO)[C@@H](O)[C@@H]1O
Reaction SMILES (left to right): *C/N=C/[C@@]1(O)OC[C@@H](O)[C@@H](O)[C@@H]1O.[H]O[H].[H+]>>[1*]C[NH3+].O=C1C(O)O[C@H](CO)[C@@H](O)[C@@H]1O
Status: approved, chemically balanced.

Literature: PMID:14568004, PMID:12506967

These participants make up RHEA:77795: an (E)-{[(2R,3S,4R,5R)-2,3,4,5-tetrahydroxyoxan-2-yl]methylidene}amine + H2O + H(+) = an aliphatic amine + 2-dehydro-D-glucose
Cross-references: MetaCyc RXN-22785; KEGG R13025
Comment: RHEA:77795 part of RHEA:77787 This reaction may occur spontaneously. Published in: Horiuchi, T., Kurokawa, T. and Saito, N. Purification and properties of fructosyl-amino acid oxidase from Corynebacterium sp. 2-4-1. Agr Biol Chem Tokyo 53 (1989) 103–110. DOI: 10.1080/00021369.1989.10869245
General form of 7 reaction(s):
- 2-[(E)-{[(2R,3S,4R,5R)-2,3,4,5-tetrahydroxyoxan-2-yl]methylidene}amino]acetate + H2O + H(+) = 2-dehydro-D-glucose + glycine (RHEA:77803)
- (2S)-3-methyl-2-[(E)-{[(2R,3S,4R,5R)-2,3,4,5-tetrahydroxyoxan-2-yl]methylidene}amino]butanoate + H2O + H(+) = 2-dehydro-D-glucose + L-valine (RHEA:77815)
- (2S)-2-[(E)-{[(2R,3S,4R,5R)-2,3,4,5-tetrahydroxyoxan-2-yl]methylidene}amino]propanoate + H2O + H(+) = 2-dehydro-D-glucose + L-alanine (RHEA:77827)
- (2S)-2-[(E)-{[(2R,3S,4R,5R)-2,3,4,5-tetrahydroxyoxan-2-yl]methylidene}amino]pentanedioate + H2O + H(+) = 2-dehydro-D-glucose + L-glutamate (RHEA:77839)
- (2S)-3-(4-hydroxyphenyl)-2-[(E)-{[(2R,3S,4R,5R)-2,3,4,5-tetrahydroxyoxan-2-yl]methylidene}amino]propanoate + H2O + H(+) = 2-dehydro-D-glucose + L-tyrosine (RHEA:77851)
- (2S)-3-phenyl-2-[(E)-{[(2R,3S,4R,5R)-2,3,4,5-tetrahydroxyoxan-2-yl]methylidene}amino]propanoate + H2O + H(+) = 2-dehydro-D-glucose + L-phenylalanine (RHEA:77863)
- (2S)-4-methyl-2-[(E)-{[(2R,3S,4R,5R)-2,3,4,5-tetrahydroxyoxan-2-yl]methylidene}amino]pentanoate + H2O + H(+) = 2-dehydro-D-glucose + L-leucine (RHEA:77875)
